RHEA:88823: rokitamycin + ATP = rokitamycin 2'-O-phosphate + ADP + H(+)

Left side:
- rokitamycin [rokitamycin(1+)]: CHEBI:760563; formula C42H70NO15, charge 1
- ATP [ATP(4−)]: CHEBI:30616; formula C10H12N5O13P3, charge -4; SMILES Nc1ncnc2c1ncn2[C@@H]1O[C@H](COP(=O)([O-])OP(=O)([O-])OP(=O)([O-])[O-])[C@@H](O)[C@H]1O
Right side:
- rokitamycin 2'-O-phosphate [rokitamycin 2'-O-phosphate(1-)]: CHEBI:760564; formula C42H69NO18P, charge -1
- ADP [ADP(3−)]: CHEBI:456216; formula C10H12N5O10P2, charge -3; SMILES Nc1ncnc2c1ncn2[C@@H]1O[C@H](COP(=O)([O-])OP(=O)([O-])[O-])[C@@H](O)[C@H]1O
- H(+) [hydron]: CHEBI:15378; formula H, charge 1; SMILES [H+]
Status: approved, chemically balanced.

Literature: PMID:1330822
